EC 3.2.1.45: glucosylceramidase

Other names: acid beta-glucosidase; beta-glucocerebrosidase; D-glucosyl-N-acylsphingosine glucohydrolase
Class: Hydrolases (EC 3.-.-.-) > Glycosylases (EC 3.2.-.-) > Glycosidases, i.e. enzymes hydrolyzing O- and S-glycosyl compounds (EC 3.2.1.-)
Reaction catalysed:
- a beta-D-glucosyl-(1<->1')-N-acylsphing-4-enine + H2O = an N-acylsphing-4-enine + D-glucose
Rhea reactions: a beta-D-glucosyl-(1<->1')-N-acylsphing-4-enine + H2O = an N-acylsphing-4-enine + D-glucose (RHEA:13269)
Comments:
- Also acts on glucosylsphingosine (cf. EC 3.2.1.62).
Pathways recorded on its proteins:
- Steroid metabolism; cholesterol metabolism (9)
- Lipid metabolism; sphingolipid metabolism (7)
- Sphingolipid metabolism (6)

Swiss-Prot proteins (20 in 13 organisms):
- Aspergillus fumigatus (Neosartorya fumigata): egc1 (H1AE13)
- Bos taurus (Bovine): GBA1 (Q2KHZ8)
- Caenorhabditis elegans: gba-1 (O16580), gba-2 (O16581), gba-3 (G5ECR8), gba-4 (Q9UB00)
- Cavia porcellus (Guinea pig): Gba3 (P97265)
- Cryptococcus neoformans (strain H99 / ATCC 208821 / CBS 10515 / FGSC 9487) (Cryptococcus neoformans var. grubii serotype A): EGC1 (H1AE12)
- Drosophila melanogaster (Fruit fly): CG33090 (Q7KT91)
- Homo sapiens (Human): GBA1 (P04062), GBA2 (Q9HCG7), GBA3 (Q9H227)
- Mus musculus (Mouse): Gba1 (P17439), Gba2 (Q69ZF3)
- Pan troglodytes (Chimpanzee): GBA1 (Q9BDT0)
- Pongo abelii (Sumatran orangutan) (Pongo pygmaeus abelii): GBA1 (Q5R8E3), GBA3 (Q5RF65)
- Rattus norvegicus (Rat): Gba2 (Q5M868)
- Rhizopus delemar (strain RA 99-880 / ATCC MYA-4621 / FGSC 9543 / NRRL 43880) (Mucormycosis agent) (Rhizopus arrhizus var. delemar): ERC1 (I1BTD7)
- Sus scrofa (Pig): GBA1 (Q70KH2)
